a 1-palmitoyl-2-acyl-sn-glycerol (cpd43551) in ModelSEED biochemistry

formula C20H37O5R, charge 0; SMILES *C(=O)O[C@@H](CO)COC(=O)CCCCCCCCCCCCCCC

MetaCyc 1-Palmitoyl-2-Acyl-Glycerols

Formed in:
- H2O + a 1-palmitoyl-2-acyl-sn-glycerol 3-phosphate <=> Phosphate + a 1-palmitoyl-2-acyl-sn-glycerol (rxn59535)
Consumed in:
- CDPcholine + a 1-palmitoyl-2-acyl-sn-glycerol <=> CMP + H+ + CPD-17523 (rxn60299)